NEK2: innate immunity interactions
Curated in InnateDB. Organism: Homo sapiens.

MAPK1 interacts with NEK2 (physical association). pull down, PMID 15358203; affinity chromatography technology, PMID 15358203
NEK2 physically interacts with CTNNB1 (physical interaction). coimmunoprecipitation, epithelial cell, cervical cancer cell line, PMID 18086858; anti tag coimmunoprecipitation, kidney cell line, PMID 18086858; enzymatic study, PMID 24501426; pull down, PMID 24501426
Phosphorylation of NEK2 by NEK2 (phosphorylation; NEK2 as enzyme, NEK2 as enzyme target). in-gel kinase assay, PMID 18086858
Phosphorylation of Ctnnb1 by NEK2 (phosphorylation; NEK2 as enzyme, Ctnnb1 as enzyme target). in-gel kinase assay, kidney cell line, PMID 18086858
RHOB interacts with NEK2 (physical association). two hybrid, PMID 19637314